MNXR123991: fosmidomycin:proton antiport

Reaction: PMF [side 1] + fosmidomycin [side 2] = PMF [side 2] + fosmidomycin [side 1]
Mass and charge balanced. Transport between compartments.
Compounds:
- PMF (MNXM01; mnx:PMF), H, charge 1, SMILES [H+]
- fosmidomycin (MNXM53843; chebi:443725), C4H10NO5P, charge 0, SMILES O=CN(O)CCCP(=O)(O)O

The same reaction in each source database:
- MetaCyc TRANS-RXN-41 (fosmidomycin:proton antiport): fosmidomycin [inside] + H+ [outside] <=> fosmidomycin [outside] + H+ [inside]
- ModelSEED rxn29098 (Transport of fosmidomycin; TRANS-RXN-41.cp; fosmidomycin:proton antiport): H+ [outside] + fosmidomycin [inside] = H+ [inside] + fosmidomycin [outside]
